Organism: Mus musculus
Source: CORUM
Cell line: Rip1Tag2 NCAM+/+ mice (model of pancreatic beta-cell carcinogenesis)
Purification: coimmunoprecipitation
Reference: PMID 20798051

Subunits (8):
- Ncam1 (neural cell adhesion molecule 1): Neural cell adhesion molecule 1
- Plcg1 (phospholipase C, gamma 1): 1-phosphatidylinositol 4,5-bisphosphate phosphodiesterase gamma-1
- Src (src proto-oncogene, non-receptor tyrosine kinase): Neuronal proto-oncogene tyrosine-protein kinase Src
- Gap43 (growth associated protein 43): Neuromodulin
- Cdh2 (cadherin 2): Cadherin-2
- Frs2 (fibroblast growth factor receptor substrate 2): Fibroblast growth factor receptor substrate 2
- Fgfr4 (fibroblast growth factor receptor 4): Fibroblast growth factor receptor 4
- Cttn (cortactin): Src substrate cortactin

Complex: Ncam-Fgfr4 signaling complex
N-CAM stimulates beta1-integrin-mediated cell-matrix adhesion by activating FGFR signalling.
Synonyms: Ncam-fibroblast-growth-factor receptor-4 signalling complex
Functions: neuron projection development; cell-matrix adhesion
